Organism: Homo sapiens

Regulation collected from pathway and interaction resources:
SP1 (Transcription factor Sp1) induces transcription of [this gene product] [TRRUST, DoRothEA confidence D; PMID 8503862]
Binding partners, no direction known: ABL1 [DOMINO, SPIKE; PMID 17474147]; CALR [HPRD, InnateDB; PMID 8537405, 21471526]; CRK [DOMINO, SPIKE; PMID 17474147]; FYN [DOMINO, SPIKE; PMID 17474147]; GAPDH [HPRD, SPIKE; PMID 11488911, 16713569]; NCK1 [DOMINO, SPIKE; PMID 17474147]; PIK3R1 [DOMINO, SPIKE; PMID 17474147]; PLCG1 [DOMINO, InnateDB, SPIKE; PMID 17474147]; SRC [DOMINO, SPIKE; PMID 17474147]

Intercellular roles and location: intracellular

Target: PDIA2
Identifier: Q13087
Protein name: Protein disulfide-isomerase A2